salicylate glucosides biosynthesis III

Source: MetaCyc pathway diagram

Identifier: PWY-6624

Processes:
1. UDP-α-D-glucose + salicylate => UDP + salicylate β-D-glucose ester
   catalysed by: AtSGT1; UDP-glucose:scopoletin O-β-D-glucosyltransferase
